SynGO synapse annotation of Ano6
GO-CAM causal activity model. Organism: Mus musculus.
Rationale: "TMEM16F / Anoctamin-6 could be a post-synaptic component of C-boutons" Several experiments in Fig 2 show that TMEM16F protein is an alfa-motoneuron marker, which faces cholinergic C-boutons synapses. - "By staining TMEM16F was observed in choline acetyltransferase-positive (ChAT+) motoneurons, specifically located in the ventral horn laminae VIII and IX. This protein can be observed forming clusters at the plasma membrane of soma and dendrites (Figs. 2A and B)" - "Co-staining of TMEM16F with a plasma membrane marker of motoneurons (Na+/K+-ATPase alfa1) is shown in (Fig. 2F) verifying its localization. In Fig 2G, TMEM16F protein is observed on the opposite side to the presynaptic marker Synaptophysin, which could indicate a postsynaptic localization, although strong evidence would be necessary. Moreover, TMEM16F clusters are found facing the vesicular acetylcholine transporter (VAChT) pre-synaptic clusters (Fig. 2I), being VAChT a marker of synaptic cholinergic C-boutons.. Experimental description: 2-month-old wild-type C57BL/6J mice
Gene products: Ano6

Annotated activities:
1. activity of Ano6 [PMID 32101737]
   occurs in: synaptic membrane (part of cholinergic synapse (part of spinal cord)) [PMID 32101737]